1-nitrobenzo(a)pyrene
Rattus norvegicus, Comparative Toxicogenomics Database, MeSH C040217

1-nitrobenzo(a)pyrene binds to protein:
- Ahr (PMID 6329540)
